Class: enzyme

Members:
bromodomain containing 1: BRD1 (bromodomain containing 1)
bromodomain containing 2: BRD2 (bromodomain containing 2)
bromodomain containing 3: BRD3 (bromodomain containing 3)
bromodomain containing 4: BRD4 (bromodomain containing 4)
bromodomain containing 7: BRD7 (bromodomain containing 7)
bromodomain containing 8: BRD8 (bromodomain containing 8)
bromodomain containing 9: BRD9 (bromodomain containing 9)

Target family: Bromodomain kinase (BRDK) family